# Mannosyl-D-glycerate transport/metabolism system repressor MngR (mngR, b0730, UniProt P13669)

Organism: Escherichia coli K-12 MG1655
General function: transcription, DNA-templated
Specific function: Represses mngA and mngB. Regulates its own expression.

## Pathways
2-O-alpha-mannosyl-D-glycerate degradation (PW002096); inner membrane transport (PW000786)

## Metabolites
2(alpha-D-Mannosyl)-D-glycerate; 2(alpha-D-Mannosyl-6-phosphate)-D-glycerate; 2-O-(6-Phospho-alpha-D-mannosyl)-D-glycerate

## Gene Ontology
Function: DNA binding; negative regulation of transcription, DNA-templated; response to heat; sequence-specific DNA binding transcription factor activity; transcription, DNA-templated